iRC1080: Valine, leucine and isoleucine degradation
Organism: Chlamydomonas reinhardtii
26 reactions and 19 genes.

reaction | equation | compartment | EC | gene rule | PMID
Hydroxymethylglutaryl-coa synthase | Acetoacetyl-CoA + Acetyl-CoA + H2O -> CoA + Hydroxymethylglutaryl CoA C27H39N7O20P3S | cytosol | 2.3.3.10 | CRv4_Au5_s16_g6630_t1 | -
2-oxoisovalerate dehydrogenase (acylating; 3-methyl-2-oxopentanoate), mitochondrial | (S)-3-Methyl-2-oxopentanoate + CoA + NAD+ -> 2-Methylbutanoyl-CoA + CO2 + NADH | mitochondria | 1.2.1.25 | CRv4_Au5_s6_g13618_t1 or CRv4_Au5_s12_g3863_t1 or CRv4_Au5_s4_g11844_t1 | -
2-methylacyl-coa dehydrogenase, trans-2-Methylbut-2-enoyl-CoA forming | 2-Methylbutanoyl-CoA + FAD -> Trans-2-Methylbut-2-enoyl-CoA + FADH2 | mitochondria | 1.3.99.3 | CRv4_Au5_s6_g13324_t1 | -
Enoyl-coa hydratase, 3-Hydroxy-2-methylbutyryl-CoA forming | Trans-2-Methylbut-2-enoyl-CoA + H2O -> (S)-3-Hydroxy-2-methylbutyryl-CoA | mitochondria | 4.2.1.17 | CRv4_Au5_s10_g896_t1 | -
(2S,3S)-3-hydroxy-2-methylbutanoyl-CoA:NAD+ oxidoreductase | (S)-3-Hydroxy-2-methylbutyryl-CoA + NAD+ <-> 2-Methyl-3-acetoacetyl-CoA + H+ + NADH | mitochondria | 1.1.1.35, 1.1.1.178 | CRv4_Au5_s16_g6952_t1 or CRv4_Au5_s17_g7577_t1 or CRv4_Au5_s6_g13556_t1 or CRv4_Au5_s6_g13557_t1 | -
Acetyl-CoA C-acyltransferase | 2-Methyl-3-acetoacetyl-CoA + CoA -> Acetyl-CoA + Propanoyl-CoA | mitochondria | 2.3.1.9, 2.3.1.16 | CRv4_Au5_s17_g7516_t1 | -
Aldehyde dehydrogenase (NAD+) | H2O + (S)-Methylmalonate semialdehyde + NAD+ -> 2 H+ + Methylmalonate + NADH | mitochondria | 1.2.1.3 | CRv4_Au5_s12_g3076_t1 | -
Dihydrolipoyllysine-residue (2-methylpropanoyl)transferase, 2-Methylbutanoyl-CoA forming | S-(2-Methylbutanoyl)-dihydrolipoamide + CoA -> 2-Methylbutanoyl-CoA + Dihydrolipoamide C8H17NOS2 | mitochondria | 2.3.1.168 | CRv4_Au5_s4_g11844_t1 | -
Dihydrolipoyllysine-residue (2-methylpropanoyl)transferase, Isobutyryl-CoA forming | S-(2-Methylpropanoyl)-dihydrolipoamide + CoA -> Dihydrolipoamide C8H17NOS2 + Isobutyryl-CoA | mitochondria | 2.3.1.168 | CRv4_Au5_s4_g11844_t1 | -
2-methylacyl-coa dehydrogenase, 2-Methylprop-2-enoyl-CoA forming | FAD + Isobutyryl-CoA -> 2-Methylprop-2-enoyl-CoA + FADH2 | mitochondria | 1.3.99.3 | CRv4_Au5_s6_g13324_t1 | -
Enoyl-coa hydratase, 3-Hydroxyisobutyryl-CoA forming | 2-Methylprop-2-enoyl-CoA + H2O -> (S)-3-Hydroxyisobutyryl-CoA | mitochondria | 4.2.1.17 | CRv4_Au5_s10_g896_t1 | -
3-hydroxyisobutyryl-coa hydrolase, mitochondrial | (S)-3-Hydroxyisobutyryl-CoA + H2O -> (S)-3-Hydroxyisobutyrate + CoA + H+ | mitochondria | 3.1.2.4 | CRv4_Au5_s13_g5040_t1 | -
3-Hydroxy-2-methylpropanoate:NAD+ oxidoreductase | (S)-3-Hydroxyisobutyrate + NAD+ <-> H+ + (S)-Methylmalonate semialdehyde + NADH | mitochondria | 1.1.1.35, 1.1.1.31 | CRv4_Au5_s16_g6744_t1 or CRv4_Au5_s16_g6952_t1 or CRv4_Au5_s17_g7577_t1 or CRv4_Au5_s6_g13556_t1 or CRv4_Au5_s6_g13557_t1 | -
Methylmalonate-semialdehyde dehydrogenase (acylating) | CoA + (S)-Methylmalonate semialdehyde + NAD+ -> CO2 + NADH + Propanoyl-CoA | mitochondria | 1.2.1.27 | CRv4_Au5_s16_g6565_t1 | -
Dihydrolipoyllysine-residue (2-methylpropanoyl)transferase, Isovaleryl-CoA forming | S-(3-Methylbutanoyl)-dihydrolipoamide + CoA -> Dihydrolipoamide C8H17NOS2 + Isovaleryl-CoA | mitochondria | 2.3.1.168 | CRv4_Au5_s4_g11844_t1 | -
Isovaleryl-coa dehydrogenase | FAD + Isovaleryl-CoA -> 3-Methylbut-2-enoyl-CoA + FADH2 | mitochondria | 1.3.99.10, 1.3.8.7, 1.3.8.4 | CRv4_Au5_s6_g13324_t1 | -
Enoyl-coa hydratase, 3-Hydroxyisovaleryl-CoA forming | 3-Methylbut-2-enoyl-CoA + H2O <-> 3-Hydroxyisovaleryl-CoA | mitochondria | 4.2.1.17 | CRv4_Au5_s10_g896_t1 | -
Methylcrotonoyl-coa carboxylase | 3-Methylbut-2-enoyl-CoA + ATP + Bicarbonate -> 3-Methylglutaconyl-CoA + ADP + Phosphate | mitochondria | 6.4.1.4 | CRv4_Au5_s13_g4932_t1 and CRv4_Au5_s3_g10770_t1 | -
Methylglutaconyl-coa hydratase | 3-Methylglutaconyl-CoA + H2O <-> Hydroxymethylglutaryl CoA C27H39N7O20P3S | mitochondria | 4.2.1.18 | CRv4_Au5_s2_g8635_t1 | -
Hydroxymethylglutaryl-coa lyase | Hydroxymethylglutaryl CoA C27H39N7O20P3S -> Acetoacetate + Acetyl-CoA + H+ | mitochondria | 4.1.3.4 | CRv4_Au5_s12_g2789_t1 | -
3-methyl-2-oxobutanoate dehydrogenase | 3-Methyl-2-oxobutanoate + H+ + Thiamine diphosphate -> 2-Methyl-1-hydroxypropyl-ThPP + CO2 | mitochondria | 1.2.4.4 | CRv4_Au5_s12_g3863_t1 and CRv4_Au5_s6_g13618_t1 | -
3-methyl-2-oxobutanoate dehydrogenase, 2-Methyl-1-hydroxypropyl-ThPP transforming | 2-Methyl-1-hydroxypropyl-ThPP + Lipoamide C8H15NOS2 -> S-(2-Methylpropanoyl)-dihydrolipoamide + Thiamine diphosphate | mitochondria | - | CRv4_Au5_s12_g3863_t1 and CRv4_Au5_s6_g13618_t1 | -
3-methyl-2-oxobutanoate dehydrogenase, 3-Methyl-2-oxopentanoate transforming | (S)-3-Methyl-2-oxopentanoate + H+ + Thiamine diphosphate -> 2-Methyl-1-hydroxybutyl-ThPP + CO2 | mitochondria | 1.2.4.4 | CRv4_Au5_s12_g3863_t1 and CRv4_Au5_s6_g13618_t1 | -
3-methyl-2-oxobutanoate dehydrogenase, 2-Methyl-1-hydroxybutyl-ThPP transforming | 2-Methyl-1-hydroxybutyl-ThPP + Lipoamide C8H15NOS2 -> S-(2-Methylbutanoyl)-dihydrolipoamide + Thiamine diphosphate | mitochondria | - | CRv4_Au5_s12_g3863_t1 and CRv4_Au5_s6_g13618_t1 | -
3-methyl-2-oxobutanoate dehydrogenase, 4-Methyl-2-oxopentanoate transforming | 4-Methyl-2-oxopentanoate + H+ + Thiamine diphosphate -> 3-Methyl-1-hydroxybutyl-ThPP + CO2 | mitochondria | 1.2.4.4 | CRv4_Au5_s12_g3863_t1 and CRv4_Au5_s6_g13618_t1 | -
3-methyl-2-oxobutanoate dehydrogenase, 3-Methyl-1-hydroxybutyl-ThPP transforming | 3-Methyl-1-hydroxybutyl-ThPP + Lipoamide C8H15NOS2 -> S-(3-Methylbutanoyl)-dihydrolipoamide + Thiamine diphosphate | mitochondria | 1.2.4.4 | CRv4_Au5_s12_g3863_t1 and CRv4_Au5_s6_g13618_t1 | -